Adenosylcobalamin biosynthesis in Gluconobacter oxydans (strain 621H) (Gluconobacter suboxydans)

Class: Cofactor biosynthesis

Sub-pathway: precorrin-2 from uroporphyrinogen III
Step 1 of 1: Siroheme synthase, gene cysG (GOX2065), UniProt Q5FP95, EC 2.1.1.107, 1.3.1.76, 4.99.1.4
  uroporphyrinogen III + 2 S-adenosyl-L-methionine = precorrin-2 + 2 S-adenosyl-L-homocysteine + H(+) [RHEA:32459]
  precorrin-2 + NAD(+) = sirohydrochlorin + NADH + 2 H(+) [RHEA:15613]
  siroheme + 2 H(+) = sirohydrochlorin + Fe(2+) [RHEA:24360]
  Evidence for the pathway: by sequence model

Sub-pathway: sirohydrochlorin from precorrin-2
Step 1 of 1: Siroheme synthase, gene cysG (GOX2065), UniProt Q5FP95, EC 2.1.1.107, 1.3.1.76, 4.99.1.4
  uroporphyrinogen III + 2 S-adenosyl-L-methionine = precorrin-2 + 2 S-adenosyl-L-homocysteine + H(+) [RHEA:32459]
  precorrin-2 + NAD(+) = sirohydrochlorin + NADH + 2 H(+) [RHEA:15613]
  siroheme + 2 H(+) = sirohydrochlorin + Fe(2+) [RHEA:24360]
  Evidence for the pathway: by sequence model
